A mathematical model

Component phi_I
  values: phi_I = 200 cells per mm3
  d(phi_I)/dtime = alpha * K_T + k1 * k2 * phi_I * (1 - (k3 * (phi_I + phi_R) + k5 * F + k6 * C)) - d1 * phi_I
Component phi_R
  values: phi_R = 200 cells per mm3
  d(phi_R)/dtime = (1 - alpha) * K_T + k1 * k2 * phi_R * (1 - (k3 * (phi_I + phi_R) + k5 * F + k6 * C)) - d1 * phi_R
Component T
  values: T = 6 pg per mm3
  d(T)/dtime = k4 * phi_I + k7 * F - d2 * T
Component P
  values: P = 2 pg per mm3
  d(P)/dtime = k8 * (phi_I + phi_R) + k9 * F - d3 * P
Component F
  values: F = 50 cells per mm3
  d(F)/dtime = M_P + k10 * F * (1 - (k3 * (phi_I + phi_R) + k5 * F + k6 * C)) - d4 * F
Component C
  values: C = 10 microg per mm3
  d(C)/dtime = k11 * F * f_T * g_C - d5 * F * C
Component H
  values: H = 0.01 microg per mm3
  d(H)/dtime = k12 * F - d6 * H
Component K_T
  values: tau1 = -2.47 mm6 cells per pg3 day, tau2 = 21.94 mm3 cells per pg2 day, tau3 = 6.41 cells per pg per day, tau4 = 1.75 cells per mm3 per day
  K_T = tau1 * T^3 + tau2 * T^2 + tau3 * T + tau4
Component M_P
  values: tau1 = 15.333 mm6 cells per pg3 day, tau2 = -167.21 mm3 cells per pg2 day, tau3 = 452.38 cells per pg per day, tau4 = 2.6593 cells per mm3 per day
  M_P = tau1 * P^3 + tau2 * P^2 + tau3 * P + tau4
Component f_T
  values: tau1 = 0.0092 mm9 per pg3, tau2 = -0.1552 mm6 per pg2, tau3 = 0.6279 mm3 per pg, tau4 = 0.2527
  f_T = tau1 * T^3 + tau2 * T^2 + tau3 * T + tau4
Component g_C
  values: tau1 = -4.33e-10 mm9 per microg3, tau2 = 9e-07 mm6 per microg2, tau3 = -0.00055 mm3 per microg, tau4 = 0.13
  g_C = tau1 * C^3 + tau2 * C^2 + tau3 * C + tau4
Component model_parameters
  values: k1 = 0.05, k2 = 0.693 per day, k3 = 0.002 mm3 per cells, k4 = 0.07 pg per cells per day, k5 = 0.0025 mm3 per cells, k6 = 0.0004 mm3 per microg, k7 = 0.004 pg per cells per day, k8 = 0.015 pg per cells per day, k9 = 0.0015 pg per cells per day, k10 = 0.924 per day, k11 = 5 microg per cells per day, k12 = 0.001 microg per cells per day, d1 = 0.2 per day, d2 = 9.1 per day, d3 = 4 per day, d4 = 2.5 per day, d5 = 1.5e-05 mm3 per cells per day, d6 = 0.7 per day
  alpha = -0.197 * log10(H) + 0.4407

This is Modeling the effects of treating diabetic wounds with engineered skin substitutes (CellML model, repository biosimulations/biosimulations-physiome).

Publication: PMID 17650100

This CellML version of the model runs in PCEnv to recreate the results in the published paper. The model has also been checked in COR and the units are consistent. This particular version of the model represents wound healing in a diabetic patient.
ABSTRACT: In this paper, a novel mathematical model of wound healing in both normal and diabetic cases is presented, focusing upon the effects of adding two currently available commercial engineered skin substitute therapies to the wound (Apligraf) and Dermagraft). Our work extends a previously developed model, which considers inflammatory and repair macrophage dynamics in normal and diabetic wound healing. Here, we extend the model to include equations for platelet-derived growth factor concentration, fibroblast density, collagen density, and hyaluronan concentration. This enables us to examine the variation of these components in both normal and diabetic wound healing cases, and to model the treatment protocols of these therapies. Within the context of our model, we find that the key component to successful healing in diabetic wounds is hyaluronan and that the therapies work by increasing the amount of hyaluronan available in the wound environment. The time-to-healing results correlate with those observed in clinical trials and the model goes some way to establishing an understanding of why diabetic wounds do not heal, and how these treatments affect the diabetic wound environment to promote wound closure.
The original paper reference is cited below:
Modeling the effects of treating diabetic wounds with engineered skin substitutes, Helen V. Waugh and Jonathan A. Sherratt, 2007, Wound Repair and Regeneration, 15, 556-565. PubMed ID: 17650100